Caption: Alternative Zn-Accompanied Pathway for Alkylthio- and Nitrile-Functionalized Pyridoimidazoles
Paper: Microwave-Assisted One-Pot
Synthetic Pathways for
Pyrido[2,3‑d]imidazole Derivatives. Bartosz Orwat, et al. J Org Chem. 2026 Feb 06;91(7). PMC13298884, F3
Pathway figure: Alternative Zn-Accompanied Pathway for Alkylthio- and Nitrile-Functionalized Pyridoimidazoles
